Organism: Homo sapiens
Source: UniProt family, family

Members (3):
1. ERGIC1, ERGIC2, ERGIC3

Category: ERGIC